Target: KRT13
Organism: Homo sapiens
Identifier: P13646
Protein name: Keratin, type I cytoskeletal 13

Regulation collected from pathway and interaction resources:
- ESR1 (Estrogen receptor) induces transcription of KRT13 [ENCODE-proximal, ExTRI, KEGG, NTNU.Curated, PAZAR, DoRothEA confidence A; PMID 18951949]
- NR1H4 (Bile acid receptor) induces transcription of KRT13 [ExTRI, TRRUST, DoRothEA confidence D; PMID 21619550]
- Transcription factors without a cited paper, each regulates transcription of KRT13: ESR2 [JASPAR, KEGG, DoRothEA confidence C]
- Binding partners, no direction known: APC [SPIKE; PMID 20936779]; GFAP [HINT, HuRI, IntAct; PMID 25910212, 32296183]; HGS [HINT, HuRI, IntAct; PMID 26871637, 32296183]; KRT2 [HINT, IntAct; PMID 25910212, 36949045, 31515488]; KRT4 [HuRI, IntAct; PMID 31515488, 32296183]; KRT6A [HINT, HuRI, IntAct; PMID 25910212, 31515488, 32296183]

Intercellular roles and location: ecm, intracellular